Pathway figure: Podocyte-specific RAP1GAP expression contributes to focal segmental glomerulosclerosis–associated glomerular injury
Paper: Podocyte-specific RAP1GAP expression contributes to focal segmental glomerulosclerosis–associated glomerular injury. Uma Potla, et al. J Clin Invest. 2014 Apr 1;124(4):1757-1769. PMC3973092, F9
Possible Homo sapiens genes, matched automatically to the figure's text: ACTN4, RAP1GAP, RAP1A, RABGEF1, TERF2IP, RAP1B, MTG1, B3GNT2

Caption: In normal podocytes, several upstream signals, including RAP1GAP, converge to maintain proper cellular RAP1 homeostasis and appropriate β1 integrin–mediated adhesion and signaling. In FSGS, however, increased podocyte expression of RAP1GAP leads to inhibition of RAP1-GTPase and relative accumulation of RAP1 as RAP1-GDP. This leads to a reduction in activated β1 integrin, including reduced adhesion to GBM components. We propose that this pathway is an important mediator of podocyte detachment from the GBM, a process characteristic of podocyte loss in human glomerular diseases such as FSGS. Images shown are from a control and a podocyte-specific Rap1-haploinsufficient mouse (original magnification, ×600).
